Bacterio-chlorophyll a (cpd08107) in ModelSEED biochemistry

formula C55H74MgN4O6, charge 0, mass 909.0; SMILES CC[C@H]1C2=[NH+]C(=Cc3c(C(C)=O)c(C)c4[n]3[Mg][n]3c(c(C)c5c3=C(C3=NC(=C4)[C@@H](C)[C@@H]3CCC(=O)OC/C=C(\C)CCC[C@H](C)CCC[C@H](C)CCCC(C)C)[C@@H](C(=O)OC)C5=O)=C2)[C@@H]1C; InChIKey OUXZONITYAKFCL-KZXWMCSVSA-O

Synonyms: Bacteriochlorophyll a; [methyl (3S,4S,13R,14R)-9-acetyl-14-ethyl-4,8,13,18-tetramethyl-20-oxo-3-(3-oxo-3-{[(2E,7R,11R)-3,7,11,15-tetramethylhexadec-2-en-1-yl]oxy}propyl)-13,14-dihydrophorbine-21-carboxylatato(3-)-kappa4N(23),N(24),N(25),N(26)]magnesate(1-); bacteriochlorophyll a; bacteriochlorophyll a (phytol)

KEGG C11242; MetaCyc CPD-9067; ChEBI 61720

Formed in:
- 3 NADPH + 3 H+ + Geranylgeranyl diphosphate + Bacteriochlorophyllide a <=> 3 NADP + PPi + Bacterio-chlorophyll a (rxn15928)
- NADPH + H+ + tetrahydrogeranylgeranyl-bacteriochlorophyll a <=> NADP + Bacterio-chlorophyll a (rxn25154)
Consumed in:
- 3 NADP + Bacterio-chlorophyll a <=> 3 NADPH + 3 H+ + geranylgeranyl-bacteriochlorophyll a (rxn47100)
- 3 NADP + Bacterio-chlorophyll a <=> 3 NADPH + 3 H+ + geranylgeranyl-bacteriochlorophyllide a (rxn51376)